Kinetic measurements of one enzymatic reaction
Homo sapiens: glutathione peroxidase (EC 1.11.1.9), PTGES (O14684). Source: Human microsomal prostaglandin E synthase-1: purification, functional characterization, and projection structure determination (PMID 12672824).
  - forward direction

Reaction: 2 Reduced glutathione + 15-Hydroperoxy-prostaglandin E2 <-> H2O + Oxidized glutathione + Prostaglandin E2 (SABIO-RK)